Curated chemical-gene interactions, Comparative Toxicogenomics Database
Organism: Homo sapiens

The compound results in decreased expression of mRNA:
- ACE2, ACTA1, ATP1A2, ATP1B4, AVPR1A, CASQ2, CAVIN4, CKM, DES, ERBB3, GPNMB, HRC, JAK2, KLF5, KRT19, MYH7, MYL2, NRAP, PYGM, SCN4B, TCAP, TNNT1 (PMID 28940058)

The compound results in increased expression of mRNA:
- F11R, MYH6, PDK4 (PMID 28940058)

Effects on cell and tissue processes:
- the compound results in increased positive regulation of cell death, in Induced Pluripotent Stem Cells, Myocytes, Cardiac, Cells, Cultured (PMID 28940058)
- the compound affects regulation of ATP metabolic process, in Induced Pluripotent Stem Cells, Myocytes, Cardiac, Cells, Cultured (PMID 28940058)
- [the compound affects regulation of ATP metabolic process] which results in decreased abundance of Adenosine Triphosphate, in Induced Pluripotent Stem Cells, Myocytes, Cardiac, Cells, Cultured (PMID 28940058)

Compound: 2,7-dihydroxynaphthalene (MeSH C107946)
